SEPTIN5 (Homo sapiens): relations recorded in Comparative Toxicogenomics Database
Gene-to-gene relations here were derived automatically, often by joining two papers through a shared chemical. They need not mean that one gene acts on the other.

SEPTIN5 has its expression controlled by TGFB1 [PMID 30165855].
SEPTIN5 is affected by 17beta-estradiol [PMID 30165855]; CH-223191 [PMID 28655636]; FR900359 [PMID 37730182]; N(alpha)-methyl-L-tryptophan [PMID 31054353]; aflatoxin B1 [PMID 27153756]; benzo[a]pyrene [PMID 22610609, 32234424, 34332006]; carmustine [PMID 15980968]; cisplatin [PMID 27392435]; ivermectin [PMID 32959892]; nickel atom [PMID 14575637]; niclosamide [PMID 36318118]; propanal [PMID 26079696]; testosterone [PMID 33359661]; trichostatin A [PMID 14575637]; valproic acid [PMID 29154799].